# pyruvate:NAD+ 2-oxidoreductase (CoA-acetylating)
KEGG reaction R00209
Also called: pyruvate dehydrogenase complex

## Equation
Pyruvate + CoA + NAD+ <=> Acetyl-CoA + CO2 + NADH + H+

## Compounds
- NAD+ (C00003, C21H28N7O14P2)
- NADH (C00004, C21H29N7O14P2)
- CoA (C00010, C21H36N7O16P3S)
- CO2 (C00011, CO2)
- Pyruvate (C00022, C3H4O3)
- Acetyl-CoA (C00024, C23H38N7O17P3S)
- H+ (C00080, H)

## Substrate-product pairs
- NAD+ / NADH (RC00001)
- CoA / Acetyl-CoA (RC00004)
- Pyruvate / Acetyl-CoA (RC02742)

## Pathways
- Metabolic pathways (map01100)
- Biosynthesis of secondary metabolites (map01110)
- Microbial metabolism in diverse environments (map01120)
- Carbon metabolism (map01200)
- 2-Oxocarboxylic acid metabolism (map01210)

## Modules
- Pyruvate oxidation, pyruvate => acetyl-CoA (M00307)

## Enzymes
- pyruvate dehydrogenase system (EC 1.2.1.104)

## Orthologs
- pyruvate dehydrogenase E1 component subunit alpha (PDHA, pdhA, K00161): human PDHA1, PDHA2; budding yeast PDA1; Arabidopsis PDH-E1_ALPHA, IAR4, E1_ALPHA
- pyruvate dehydrogenase E1 component subunit beta (PDHB, pdhB, K00162): human PDHB; budding yeast PDB1; Arabidopsis PDH-E1_BETA, AT2G34590, MAB1
- pyruvate dehydrogenase E1 component (aceE, K00163): E. coli aceE
- dihydrolipoyl dehydrogenase (DLD, lpd, K00382): human DLD; budding yeast LPD1; Arabidopsis mtLPD1, LPD1, mtLPD2, AT4G16155; E. coli lpd
- pyruvate dehydrogenase E2 component (dihydrolipoyllysine-residue acetyltransferase) (DLAT, aceF, K00627): human DLAT; budding yeast LAT1; Arabidopsis EMB3003, AT1G54220, AT3G13930, LTA2, LTA3; E. coli aceF

## Comment
- multienzyme system: ec 1.2.4.1, ec 2.3.1.12 and ec 1.8.1.4
- multi-step reaction (see R01699+R02569+R07618)

## Cross-references
- RHEA: 28045
